Reaction: 2,2-Bis(4-hydroxyphenyl)-1-propanol + NADH + H+ + Oxygen <=> 2,3-Bis(4-hydroxyphenyl)-1,2-propanediol + NAD+ + H2O
KEGG reaction R06888

[Equation]
2,2-Bis(4-hydroxyphenyl)-1-propanol + NADH + H+ + Oxygen <=> 2,3-Bis(4-hydroxyphenyl)-1,2-propanediol + NAD+ + H2O

[Compounds]
* H2O (C00001, H2O)
* NAD+ (C00003, C21H28N7O14P2)
* NADH (C00004, C21H29N7O14P2)
* Oxygen (C00007, O2)
* H+ (C00080, H)
* 2,2-Bis(4-hydroxyphenyl)-1-propanol (C13631, C15H16O3)
* 2,3-Bis(4-hydroxyphenyl)-1,2-propanediol (C13634, C15H16O4)

[Substrate-product pairs]
* NAD+ / NADH (RC00001)
* 2,2-Bis(4-hydroxyphenyl)-1-propanol / 2,3-Bis(4-hydroxyphenyl)-1,2-propanediol (RC01696)

[Pathways]
* Bisphenol degradation (map00363)
* Microbial metabolism in diverse environments (map01120)

[Enzymes]
* (EC 1.14.-.-)

[Comment]
* 2,2-bis(4-hydroxyphenyl)-1-propanol hydroxylase
